Glycerol degradation via glycerol kinase pathway in Rhodopseudomonas palustris (strain ATCC BAA-98 / CGA009)

Class: Polyol metabolism

Sub-pathway: sn-glycerol 3-phosphate from glycerol
Step 1 of 1: Glycerol kinase, gene glpK (RPA3705), UniProt Q6N3I8, EC 2.7.1.30
  glycerol + ATP = sn-glycerol 3-phosphate + ADP + H(+) [RHEA:21644]
  Regulation: Inhibited by fructose 1,6-bisphosphate (FBP).
  Function: Key enzyme in the regulation of glycerol uptake and metabolism. Catalyzes the phosphorylation of glycerol to yield sn-glycerol 3-phosphate.
  Evidence for the pathway: by sequence model
